Organism: Loktanella vestfoldensis SKA53
Source: RegPrecise 3
Regulator type: Transcription factor
Regulation mode: repressor
Size: 1 genes in 1 operons
Method: comparative genomics reconstruction; positions are relative to the first gene's start codon

Regulated operons:
- nrdJ. Site: CCACCATATGTCGCGT at -191 (score 4.7). Genes: nrdJ (SKA53_03076): Ribonucleotide reductase of class II (coenzyme B12-dependent) (EC 1.17.4.1).

Regulon: NrdR regulon
Biological process: Deoxyribonucleotide biosynthesis
Effector: Deoxyribonucleotides
Regulator family: NrdR
Regulator locus tag: SKA53_01941
Regulog: NrdR - Rhodobacterales
